MetaCyc pathway class: Cytokinin Degradation

ModelSEED biochemistry holds 5 reactions in this class.

Broader classes: Plant Hormone Degradation; Hormone Degradation; Metabolic Clusters; Degradation/Utilization/Assimilation

Reactions placed directly in the class:
rxn23963 | RXN-4621.c | Adenine + FADH2 + 3-Methylbut-2-enal => H2O + FAD + N6-Dimethylallyladenine | EC 1.5.99.-, 1.5.99.12
rxn23966 | RXN-4641.c | Adenosine + FADH2 + 3-Methylbut-2-enal => H2O + FAD + Isopentenyl adenosine | EC 1.5.99.12
rxn23967 | RXN-4661.c | Adenine + FADH2 + 3-methyl-4-trans-hydroxy-2-butenal => H2O + FAD + Zeatin | EC 1.5.99.12
rxn23970 | RXN-4662.c | Adenine + FADH2 + 3-methyl-4-cis-hydroxy-2-butenal => H2O + FAD + cis-Zeatin | EC 1.5.99.12
rxn23971 | RXN-4681.c | Adenosine + FADH2 + 3-methyl-4-trans-hydroxy-2-butenal => H2O + FAD + trans-Zeatin riboside | EC 1.5.99.12